MNXR205103: reaction in the MetaNetX namespace

Reaction: tricosanoyl-CoA + sn-glycerol 3-phosphate = 1-Acylglycerol-3P-Trico + CoA
Mass and charge balanced.
Compounds:
- tricosanoyl-CoA (MNXM1104122; chebi:90118), C44H76N7O17P3S, charge -4, SMILES CCCCCCCCCCCCCCCCCCCCCCC(=O)SCCNC(=O)CCNC(=O)[C@H](O)C(C)(C)COP(=O)([O-])OP(=O)([O-])OC[C@H]1O[C@@H](N2C=NC3=C2N=CN=C3N)[C@H](O)[C@@H]1OP(=O)([O-])[O-]
- sn-glycerol 3-phosphate (MNXM66; chebi:57597), C3H7O6P, charge -2, SMILES O=P([O-])([O-])OC[C@H](O)CO
- 1-Acylglycerol-3P-Trico (MNXM1560517; vmhM:M00501), C26H51O7P, charge -2, SMILES CCCCCCCCCCCCCCCCCCCCCCC(=O)OC[C@H](O)COP(=O)([O-])[O-]
- CoA (MNXM727276; chebi:57287), C21H32N7O16P3S, charge -4, SMILES CC(C)(COP(=O)([O-])OP(=O)([O-])OC[C@H]1O[C@@H](N2C=NC3=C2N=CN=C3N)[C@H](O)[C@@H]1OP(=O)([O-])[O-])[C@@H](O)C(=O)NCCC(=O)NCCS

The same reaction in each source database:
- VMH HMR_0517: Glycerol 3-phosphate + Tricosanoyl Coenzyme A => Coenzyme A + 1-Acylglycerol-3P-Trico
